A KEGG ortholog group

Reactions catalysed
* tRNA precursor + 2 CTP + ATP <=> tRNA with a 3' CCA end + 3 Diphosphate (R09382)
* tRNA precursor + CTP <=> tRNA with a 3' cytidine + Diphosphate (R09383)
* tRNA with a 3' cytidine + CTP <=> tRNA with a 3' CC end + Diphosphate (R09384)
* tRNA with a 3' CC end + ATP <=> tRNA with a 3' CCA end + Diphosphate (R09386)

Functional classification
* KEGG Orthology (KO) > Brite Hierarchies > Protein families: genetic information processing > Transfer RNA biogenesis
* Enzymes > 2. Transferases > 2.7  Transferring phosphorus-containing groups > 2.7.7  Nucleotidyltransferases > 2.7.7.72  CCA tRNA nucleotidyltransferase
* Transfer RNA biogenesis > Prokaryotic type > 3'processing and CCA adding factors > CCA adding factors

Name of this ortholog: tRNA nucleotidyltransferase (CCA-adding enzyme)
KEGG ortholog K07558
Symbol: cca
EC: 2.7.7.72

Cross-references
* COG: COG1746
* GO: 0004810 0016437

References
* Torralba S et al. 2'-5' oligoadenylate synthetase shares active site architecture with the archaeal CCA-adding enzyme. Cell Mol Life Sci 65:2613-20 (2008) doi:10.1007/s00018-008-8164-5
* Bujnicki JM et al. Fold recognition, homology modeling, docking simulations, kinetics analysis and mutagenesis of ATP/CTP:tRNA nucleotidyltransferase from Methanococcus jannaschii. Proteins 52:349-59 (2003) doi:10.1002/prot.10374
